Cortisol and 11β-(OH) testosterone decreased
Key event 1835, AOP-Wiki

Level of organisation: Cellular
Upstream events: 11β-hydroxylase inhibition
Downstream events: Decreased,  plasma 11-ketotestosterone level; Decreased plasma Cortisol level

Part of:
- Inhibition of 11β-hydroxylase leading to decresed population trajectory (AOP 349, as key event)